A KEGG ortholog group

[Pathways]
  Other types of O-glycan biosynthesis (map00514)

[Functional classification]
  KEGG Orthology (KO) > Brite Hierarchies > Protein families: metabolism > Glycosyltransferases
  Glycosyltransferases > O-Glycan biosynthesis > O-linked Gal type

This ortholog is peptidyl serine alpha-galactosyltransferase.
KEGG ortholog K20781
Symbol: SGT1
EC: 2.4.1.-

[Genes in model organisms]
  Arabidopsis thaliana (thale cress): AT3G01720
  Oryza sativa japonica (Japanese rice): 4325021

[Cross-references]
  CAZy: GT96

[References]
  Saito F et al. Identification of Novel Peptidyl Serine alpha-Galactosyltransferase Gene Family in Plants. J Biol Chem 289:20405-20420 (2014) doi:10.1074/jbc.M114.553933
